An enzyme

## Reaction
  S-adenosyl-L-methionine + putrescine = S-adenosyl-L-homocysteine + N-methylputrescine

## Reactions in KEGG
  S-Adenosyl-L-methionine + Putrescine <=> S-Adenosyl-L-homocysteine + N-Methylputrescine (R01153)

## Substrates
  S-adenosyl-L-methionine; putrescine

## Products
  S-adenosyl-L-homocysteine; N-methylputrescine

## Pathways
  Tropane, piperidine and pyridine alkaloid biosynthesis (map00960)
  Metabolic pathways (map01100)
  Biosynthesis of secondary metabolites (map01110)

This enzyme is putrescine N-methyltransferase.
EC 2.1.1.53
Class: Transferases > Transferring one-carbon groups > Methyltransferases
Systematic name: S-adenosyl-L-methionine:putrescine N-methyltransferase
Also called: putrescine methyltransferase

## Orthologs
  putrescine N-methyltransferase (PMT, K05353)

## History
  EC 2.1.1.53 created 1976

## References
  Mizusaki S et al. Phytochemical studies on tobacco alkaloids. XIV. The occurence and properties of putrescine N-methyltransferase in tobacco roots. Plant Cell Physiol 12:633-640 (1971)
